RHEA:72079: selenate(out) + 3 Na(+)(out) = selenate(in) + 3 Na(+)(in)

Left side:
- selenate (outside): CHEBI:15075; formula O4Se, charge -2; SMILES O=[Se](=O)([O-])[O-]
- 3 x Na(+) [sodium(1+)] (outside): CHEBI:29101; formula Na, charge 1; SMILES [Na+]
Right side:
- selenate (inside): CHEBI:15075; formula O4Se, charge -2; SMILES O=[Se](=O)([O-])[O-]
- 3 x Na(+) [sodium(1+)] (inside): CHEBI:29101; formula Na, charge 1; SMILES [Na+]
Reaction SMILES (left to right): O=[Se](=O)([O-])[O-].[Na+].[Na+].[Na+]>>O=[Se](=O)([O-])[O-].[Na+].[Na+].[Na+]
Status: approved, transport across a membrane, chemically balanced.

Enzymes curated in Swiss-Prot (3 proteins, 3 organisms):
- Rattus norvegicus (Rat): Slc13a1, Solute carrier family 13 member 1 (Q07782; experimental; PMID:8175644)
- Homo sapiens (Human): SLC13A1, Solute carrier family 13 member 1 (Q9BZW2; by similarity)
- Mus musculus (Mouse): Slc13a1, Solute carrier family 13 member 1 (Q9JHI4; by similarity)

Literature: PMID:8175644
